Transport, Golgi Apparatus in Plasmodium cynomolgi strain B
Subsystem of iAM_Pc455, a genome-scale metabolic model of Plasmodium cynomolgi strain B. It holds 3 reactions.
The model file names no subsystems; reactions are grouped by the subsystem or pathway that their identifiers have in BiGG, VMH, KEGG or MetaCyc, so a group may be only a fragment of its pathway.

reaction | equation | compartment | EC | gene rule | PMID
CHOLPtg: Choline phosphate intracellular transport | Choline phosphate [cytosol] <=> Choline phosphate [golgi apparatus] | several | - | - | -
Htg: Proton transport, Golgi | H+ [golgi apparatus] <=> H+ [cytosol] | several | - | - | -
H2Otg: H2O transport, Golgi apparatus | H2O [cytosol] <=> H2O [golgi apparatus] | several | - | - | -